Beta-carotene biosynthesis in Solanum lycopersicum (Tomato) (Lycopersicon esculentum)

Class: Carotenoid biosynthesis

Member: Lycopene beta cyclase, chloroplastic, gene LCY1, UniProt Q43503, EC 5.5.1.19
  a carotenoid psi-end derivative = a carotenoid beta-end derivative [RHEA:55620] PMID:8624411
  Location: Plastid, chloroplast
Member: Neoxanthin synthase, chloroplastic, gene NSY (Solyc06g074240.1), UniProt K4C9E2, EC 5.3.99.9, 5.5.1.19
  all-trans-violaxanthin = all-trans-neoxanthin [RHEA:10128] PMID:11029576
  a carotenoid psi-end derivative = a carotenoid beta-end derivative [RHEA:55620] PMID:10995464
  Location: Plastid, chloroplast
  Function: Involved in the synthesis of neoxanthin, the last product of carotenoid synthesis and a precursor of abscisic acid (PubMed:11029576). Involved in the beta-carotene biosynthesis (PubMed:10995464).
  Evidence for the pathway: curator inference
